Caption: (a) Common signaling network between EC109 cells and TT cells. (b) Specific EGF-induced signaling network in EC109 cells. (c) Specific EGF-induced signaling network in TT cells. The edge color is decided based on the sign of edges; red indicates positive signaling, and blue indicates negative signaling.
Paper: Chemical Genomic-Based Pathway Analyses for Epidermal Growth Factor-Mediated Signaling in Migrating Cancer Cells. Shigeyuki Magi, et al. PLoS One. 2014;9(5):e96776. PMC4018296, F6
Pathway figure: Chemical Genomic-Based Pathway Analyses for Epidermal Growth Factor-Mediated Signaling in Migrating Cancer Cells
